TXNRD2: pathway-derived functional interactions
Reactome functional interaction network. Organism: Homo sapiens.

- TXNRD2 acts on [catalysis] TXN2.
- TXNRD2 is acted on by [expression control] HDAC2, MYC.